Text mining of the figure suggests these Homo sapiens genes: PPM1A, SMAD6, SMURF2, SMURF1, SMAD7, BAMBI

Caption: Activation and regulation of BMP/Smad-dependent signalling. BMP ligands bind to and activate type I and II serine/threonine kinase receptors (BMPR-I and BMPR-II, respectively), which triggers phosphorylation of the R-Smad1/5/8. Phosphorylated R-Smads form a heteromeric complex with the co-Smad 4, enabling its subsequent translocation to the nucleus where it binds to specific GC rich sequences within the promoters of several target genes in concert with various DNA binding co-factors. This cascade is tightly regulated, through pseudo-receptors such as BAMBI, which quench BMP ligands thereby limiting their availability to interact with their receptors. Extracellular regulation occurs via direct interaction of BMPs with their secreted antagonists, thereby preventing ligand receptor interaction. Intracellularly, this pathway is regulated by the I-Smads, Smad6 and 7. Smad6 prevents the formation of R-Smad and co-Smad complex formation. Smad7 regulates this pathway by forming a complex with Smurf1/2 and competing with R-Smad for type I receptor-mediated activation effectively antagonizing BMP/Smad pathway activation. This pathway is also regulated by phosphatases such as PP1, which dephosphorylates the BMP type I receptor, and PPM1A, which dephosphorylates R-Smads. R-Smad, receptor regulated Smads; I-Smad, inhibitory Smads; co-Smad, co-mediator Smad; ID, inhibitor of differentiation; PAI1, plasminogen activator inhibitor-1; PP1, protein phosphatase 1; PPM1A, metal ion-dependent protein phosphatases 1A; DBC, DNA binding co-factors; PM, plasma membrane.
Paper: Bone morphogenetic proteins and their antagonists: current and emerging clinical uses. Imran H A Ali, et al. Br J Pharmacol. 2014 Aug;171(15):3620-3632. PMC4128061, Figure 2
Pathway figure: Activation and regulation of BMP/Smad-dependent signalling
